ITLN1 (Homo sapiens): relations recorded in Comparative Toxicogenomics Database
Gene-to-gene relations here were derived automatically, often by joining two papers through a shared chemical. They need not mean that one gene acts on the other.

ITLN1 is affected by CGP 52608 [PMID 28238834]; benzo[a]pyrene [PMID 27901495]; beta-naphthoflavone [PMID 32858204]; crocidolite asbestos [PMID 15777968]; hydrogen peroxide [PMID 20044591]; paracetamol [PMID 26690555]; pioglitazone [PMID 23555749]; silicon dioxide [PMID 23806026, 25895662].
ITLN1 is in a complex with RORA.